5-amino-5-(4-hydroxybenzyl)-6-(D-ribitylimino)-5,6-dihydrouracil (cpd31434) in ModelSEED biochemistry

formula C16H22N4O7, charge 0, mass 382.372; SMILES NC1(Cc2ccc(O)cc2)C(=O)NC(=O)N=C1NC[C@H](O)[C@H](O)[C@H](O)CO; InChIKey XETIGMNRSOUDLK-USDBNLMRSA-N

Synonyms: 1-({5-amino-5-[(4-hydroxyphenyl)methyl]-2,6-dioxo-1,2,5,6-tetrahydropyrimidin-4-yl}amino)-1-deoxy-D-ribitol; 5-amino-5-(4-hydroxybenzyl)-6-((2,3,4,5-tetrahydroxypentyl)amino)dihydropyrimidine-2,4-dione

MetaCyc CPD-20724; ChEBI 85936

Formed in:
- S-Adenosyl-L-methionine + L-Tyrosine + 4--1-D-Ribitylamino-5-aminouracil => L-Methionine + H+ + 5'-Deoxyadenosine + Iminoglycine + 5-amino-5-(4-hydroxybenzyl)-6-(D-ribitylimino)-5,6-dihydrouracil (rxn42355, EC 2.5.1.147)
Consumed in:
- S-Adenosyl-L-methionine + 5-amino-5-(4-hydroxybenzyl)-6-(D-ribitylimino)-5,6-dihydrouracil => NH3 + L-Methionine + 5'-Deoxyadenosine + 7,8-didemethyl-8-hydroxy-5-deazariboflavin (rxn43368, EC 4.3.1.32)